MntR regulon
Corynebacterium kroppenstedtii DSM 44385, RegPrecise 3

Biological process: Manganese homeostasis
Effector: Manganese ion, (Mn2+)
Regulator family: DtxR
Regulator locus tag: ckrop_1571
Regulog: MntR - Corynebacteriaceae
Regulator type: Transcription factor
Regulation mode: repressor
Size: 6 genes in 3 operons
Method: comparative genomics reconstruction; positions are relative to the first gene's start codon

Regulated operons:
- nrdI2-nrdF2. Site: AAGTTCAAGCCATTGAATAA at -72 (score 5.6). Genes: nrdI2 (ckrop_3000): Ribonucleotide reduction protein NrdI; nrdF2 (ckrop_0016): Ribonucleoside-diphosphate reductase, beta subunit.
- mntR. Site: AAGTTCAATGCAATGTATTT at -143 (score 5.7). Genes: mntR (ckrop_1571): Mn-dependent transcriptional regulator MntR, DtxR family.
- mtsA-mtsB-mtsC. Site: AAATACATTGCATTGAACTT at -177 (score 5.9). Genes: mtsA (ckrop_1572): Manganese ABC transporter, substrate-binding protein; mtsB (ckrop_1573): Manganese ABC transporter, ATP-binding protein; mtsC (ckrop_1574): Manganese ABC transporter, permease protein.
